Gluconeogenesis in Kluyveromyces lactis (strain ATCC 8585 / CBS 2359 / DSM 70799 / NBRC 1267 / NRRL Y-1140 / WM37) (Yeast) (Candida sphaerica)

Class: Carbohydrate biosynthesis

Member: Fructose-1,6-bisphosphatase, gene FBP1 (KLLA0E01210g), UniProt Q05079, EC 3.1.3.11
  beta-D-fructose 1,6-bisphosphate + H2O = beta-D-fructose 6-phosphate + phosphate [RHEA:11064]
  Cofactors: Mg(2+)
  Regulation: Subject to complex allosteric regulation. The enzyme can assume an active R-state, or an inactive T-state. Intermediate conformations may exist. AMP acts as allosteric inhibitor. AMP binding affects the turnover of bound substrate and not the affinity for substrate (By similarity).
Member: Phosphoenolpyruvate carboxykinase (ATP), gene PCK1 (KLLA0A00484g), UniProt O43112, EC 4.1.1.49
  oxaloacetate + ATP = phosphoenolpyruvate + ADP + CO2 [RHEA:18617]
Member: Triosephosphate isomerase, gene TPI1 (KLLA0F18832g), UniProt Q6CJG5, EC 5.3.1.1
  D-glyceraldehyde 3-phosphate = dihydroxyacetone phosphate [RHEA:18585]
